Pathway figure: Pathway analysis reveals predicted gene targets enriched in predominately nervous system signaling pathways for focal (A) or diffuse (B) injury cohorts
Paper: MicroRNA sequencing of rat hippocampus and human biofluids identifies acute, chronic, focal and diffuse traumatic brain injuries. Harris A. Weisz, et al. Sci Rep. 2020;10:3341. PMC7040013, F4
Candidate Homo sapiens genes, from OCR of the figure and alias matching: CREBBP, KRAS, RALB, RRAS, SOS2, SOS1, GRB2

Caption: Pathway analysis reveals predicted gene targets enriched in predominately nervous system signaling pathways for focal (A) or diffuse (B) injury cohorts. miRNA colors signify increased (red) expression compared to control samples. The color of the gene targets represents the predicted direction of regulation based on target-prediction using miRDB. The green circles represent biological pathways comprising of predicted genes based on Ingenuity Pathway Analysis. Data were analyzed through the use of IPA (QIAGEN Inc., https://www.qiagenbioinformatics.com/products/ingenuitypathway-analysis).
